Cytoplasmic alpha-amylase (amyA, b1927, UniProt P26612); also called 1,4-alpha-D-glucan glucanohydrolase

Organism: Escherichia coli K-12 MG1655
EC: 3.2.1.1
Location: Cytoplasm
General function: Involved in hydrolase activity, hydrolyzing O-glycosyl compounds
Specific function: Endohydrolysis of (1->4)-alpha-D-glucosidic linkages in oligosaccharides and polysaccharides

Reactions
1,4-alpha-D-glucan => Maltohexaose (PMID 21988831)
Starch + Water <=> Dextrin + Starch
a 1,4-α-D-glucan + Water => a 1,4-α-D-glucan + Maltopentaose

Metabolites
1,4-alpha-D-glucan; Dextrin; Maltohexaose; Maltopentaose; Water

Gene Ontology
Function: binding; calcium ion binding; catalytic activity; cation binding; hydrolase activity; hydrolase activity, acting on glycosyl bonds; hydrolase activity, hydrolyzing O-glycosyl compounds; ion binding; metal ion binding
Process: carbohydrate metabolic process; metabolic process; primary metabolic process

References
PMID 9278503, PMID 16738553, PMID 9097040, PMID 1527488, PMID 1400215, PMID 8371104